N-tert-butylisoquine
Homo sapiens, Comparative Toxicogenomics Database, MeSH C540176

N-tert-butylisoquine results in decreased activity of protein:
- CYP2D6 (PMID 18563832)
